L-arginine biosynthesis in Shewanella sp. (strain MR-7)

Class: Amino-acid biosynthesis

Regulator: Arginine repressor, gene argR (Shewmr7_0613), UniProt Q0HZ39
  Location: Cytoplasm
  Function: Regulates arginine biosynthesis genes.

Sub-pathway: L-arginine from L-ornithine and carbamoyl phosphate
Step 2 of 3: Argininosuccinate synthase, gene argG (Shewmr7_0239), UniProt Q0I061, EC 6.3.4.5
  L-citrulline + L-aspartate + ATP = 2-(N(omega)-L-arginino)succinate + AMP + diphosphate + H(+) [RHEA:10932]
  Location: Cytoplasm
  Evidence for the pathway: by sequence model
Step 3 of 3: Argininosuccinate lyase, gene argH (Shewmr7_0240), UniProt Q0I060, EC 4.3.2.1
  2-(N(omega)-L-arginino)succinate = fumarate + L-arginine [RHEA:24020]
  Location: Cytoplasm
  Evidence for the pathway: by sequence model

Sub-pathway: N(2)-acetyl-L-ornithine from L-glutamate
Step 2 of 4: Acetylglutamate kinase, gene argB (Shewmr7_0237), UniProt Q0I063, EC 2.7.2.8
  N-acetyl-L-glutamate + ATP = N-acetyl-L-glutamyl 5-phosphate + ADP [RHEA:14629]
  Location: Cytoplasm
  Evidence for the pathway: by sequence model
Step 3 of 4: N-acetyl-gamma-glutamyl-phosphate reductase, gene argC (Shewmr7_0236), UniProt Q0I064, EC 1.2.1.38
  N-acetyl-L-glutamate 5-semialdehyde + phosphate + NADP(+) = N-acetyl-L-glutamyl 5-phosphate + NADPH + H(+) [RHEA:21588]
  Location: Cytoplasm
  Evidence for the pathway: by sequence model
